Glrx5 (MGI:MGI:1920296)
Organism: Mus musculus
Type: Gene Ontology causal activity model

Other statements:
- Glrx5 (located in mitochondrion (part of brain)) [high throughput direct assay: PMID 14651853]
- Glrx5 (located in mitochondrion (part of heart)) [high throughput direct assay: PMID 14651853]
- Glrx5 (located in mitochondrion (part of liver)) [high throughput direct assay: PMID 14651853]
- Glrx5 (located in mitochondrion (part of metanephros)) [high throughput direct assay: PMID 14651853]
- Glrx5 (located in mitochondrion) [high throughput direct assay: PMID 18614015]